MNXR191691: reaction in the MetaNetX namespace

Reaction: 2-heptyl-4-hydroxyquinoline N-oxide (MNXM1364479) + H2O (WATER) = 2-(hydroxylamino)benzoyloctanoate (MNXM1368567)
Mass and charge balanced.
Compounds:
- 2-heptyl-4-hydroxyquinoline N-oxide (MNXM1364479; chebi:28362), C16H21NO2, charge 0, SMILES CCCCCCCC1=CC(O)=C2C=CC=CC2=[N+]1[O-]
- H2O (WATER; mnx:WATER), H2O, charge 0, SMILES [H]O[H]
- 2-(hydroxylamino)benzoyloctanoate (MNXM1368567; seedM:cpd32797), C16H23NO3, charge 0, SMILES CCCCCCCC(O)=CC(=O)C1=CC=CC=C1NO

The same reaction in each source database:
- ModelSEED rxn46325: 2-(hydroxylamino)benzoyloctanoate = H2O + 2-Heptyl-4-hydroxyquinoline-N-oxide
